OR7G3 (olfactory receptor, family 7, subfamily G, member 3)
Signalling relations curated in SPIKE. Organism: Homo sapiens.

Member of: Olfactory receptors-F7 (family)